Pathway figure: Heat shock proteins and viral infection
Paper: Heat shock proteins and viral infection. Xizhen Zhang, et al. Front Immunol. 2022;13:947789. PMC9389079, F2
Automatic matches of the figure's words to Homo sapiens gene names (unchecked): CASP1, HSF1

Caption: Heat shock proteins and immunological pathways (A) HSP27 regulates the NF-κB pathway. In the NF-κB signaling pathway, nuclear factor κB mainly exists as a heterodimer of p65 and P50, and I-κBα is a major inhibitor of NF-κB, which combines with them to form a complex in the resting state. The dimers are held inactive in the cytoplasm by their interaction with I-kBα proteins. I-κBα is phosphorylated when stimulated by external signals, and after phosphorylation, I-κBα proteins undergo ubiquitin-dependent degradation by the proteasome, after which NF-κB is translocated to the nucleus, where it acts as a transcription factor. The interaction of HSP27 with the 26S proteasome is necessary for the degradation of phosphorylated I-κBα, and overexpression of HSP27 enhances the proteasomal degradation of phosphorylated I-κBα. (B) HSP70 negatively regulates NLRP3 inflammatory vesicles. After SARS-CoV infects cells, the virus envelope E protein triggers the activation of the NF-κB inflammatory signaling cascade, which activates the NLRP3 inflammasome. Activation of NLRP3 induces the maturation of caspase-1, which in turn activates the secretion of interleukins IL-1β and IL-18. While IL-1β is an important factor in inducing a rise in core body temperature, HSP70, produced in response to the heat shock factor 1 (HSF-1), reduces the inflammatory response blocking NLRP3 and the articulator ASC to induce caspase-1 precursor maturation following a rise in body temperature.
